Klk1b5 (MGI:MGI:892020)
Organism: Mus musculus
Type: Gene Ontology causal activity model

Annotated activities:
- Klk1b5 acts causally upstream of or within proteolysis [direct assay: PMID 24352040]
- Klk1b5 has serine-type endopeptidase activity [direct assay: PMID 24352040]